L-homocysteine biosynthesis in Mus musculus (Mouse)

Class: Amino-acid biosynthesis

Sub-pathway: L-homocysteine from S-adenosyl-L-homocysteine
Step 1 of 1: Adenosylhomocysteinase, gene Ahcy, UniProt P50247, EC 3.13.2.1
  S-adenosyl-L-homocysteine + H2O => L-homocysteine + adenosine [RHEA:21708] PMID:7657650
  Cofactors: NAD(+)
  Location: Cytoplasm. Melanosome. Nucleus. Endoplasmic reticulum
